MNXR149271: reaction in the MetaNetX namespace

Reaction: N(6),N(6),O-tridemethylpuromycin 5'-phosphate = 3'-Amino-3'-deoxy-AMP + L-tyrosine
Not balanced or not checked.
Compounds:
- N(6),N(6),O-tridemethylpuromycin 5'-phosphate (MNXM6338; chebi:27830), C19H24N7O8P, charge 0, SMILES NC1=NC=NC2=C1N=CN2[C@@H]1O[C@H](COP(=O)(O)O)[C@@H](NC(=O)[C@@H](N)CC2=CC=C(O)C=C2)[C@H]1O
- 3'-Amino-3'-deoxy-AMP (MNXM734789; keggC:C07026), C10H15N6O6P, charge 0, SMILES NC1=NC=NC2=C1N=CN2[C@@H]1O[C@H](COP(=O)(O)O)[C@@H](N)[C@H]1O
- L-tyrosine (MNXM76; chebi:58315), C9H11NO3, charge 0, SMILES [NH3+][C@@H](CC1=CC=C(O)C=C1)C(=O)[O-]

The same reaction in each source database:
- KEGG R05671: 3'-Amino-3'-deoxy-AMP + L-Tyrosine <=> N6,N6,O-Tridemethylpuromycin-5'-phosphate
